Phosphoinositide 3-kinase (PI3K) family
Organism: Homo sapiens. WikiPathways WP5472.

Lists of genes of four classes of phosphoinositide 3-kinase (PI3K) genes. The PI3Ks are kinases central to human cancer, diabetes and aging.


Also drawn, without a connecting line: PIK3CA; PIK3C2A; PIK3CB; PIK3C2B; PIK3CG; PIK3C2G; PIK3CD; PIK3R1; PIK3R2; PIK3R3; PIK3R4; PIK3R5; PIK3R6

Members (13): PIK3CA, PIK3CB, PIK3CG, PIK3CD, PIK3R1, PIK3R2, PIK3R3, PIK3R4, PIK3R5, PIK3R6, PIK3C2A, PIK3C2B, PIK3C2G

Diagram labels: Class 1 catalytic; Class 2; Class 3; Class 1 regulatory
References:
- Leevers SJ et al. (1999) Signalling through phosphoinositide 3-kinases: the lipids take centre stage. Curr Opin Cell Biol. PMID 10209156
- Jean S et al. (2014) Classes of phosphoinositide 3-kinases at a glance. J Cell Sci. PMID 24587488